EXO70, Exo70p (Saccharomyces cerevisiae S288c)
==============================================

Lipid-related gene in the LIPID MAPS Proteome Database (LMP007316). Gene ID 853359. UniProt P19658.

Synonyms: -
Function: Involved in the secretory pathway as part of the exocyst complex which tethers secretory vesicles to the sites of exocytosis. Plays a role in the assembly of the exocyst
Function: Involved in the secretory pathway as part of the exocyst complex which tethers secretory vesicles to the sites of exocytosis. Plays a role in the assembly of the exocyst. {ECO:0000269 PubMed:15583030}.
Similarity: Belongs to the EXO70 family
Similarity: Belongs to the EXO70 family. {ECO:0000305}.
Subcellular Location: Bud. Bud neck. Note=Its polarization in the cell depends on EXO84.
Subunit: The exocyst complex is composed of SEC3, SEC5, SEC6, SEC8, SEC10, SEC15, EXO70 and EXO84. Interacts with RHO3. {ECO:0000269 PubMed:10207081, ECO:0000269 PubMed:16249794, ECO:0000269 PubMed:8978675}.
GO function: GTP-Rho binding (IDA); phosphatidylinositol-4,5-bisphosphate binding (IDA)
GO process: exocyst assembly (IMP); exocyst localization (IGI); exocytosis (IMP); Golgi to plasma membrane transport (IMP); protein transport (IEA); Rho protein signal transduction (IDA); vesicle tethering involved in exocytosis (IC)
GO component: cellular bud neck (IDA); cellular bud tip (IDA); exocyst (IDA); incipient cellular bud site (IDA); plasma membrane (IDA)
Domains: Cullin repeat-like-containing domain; Exo70